A 86929
organism not stated, Comparative Toxicogenomics Database, MeSH C095427

A 86929 binds to protein:
- ADORA1, ADRB1, ADRB2, CCKAR, CCKBR, EDNRA, EDNRB, HTR1A, HTR2C, PTAFR (PMID 8558425)

Interactions in context:
- A 86929 binds to and results in increased activity of DRD1 protein (PMID 8997599)
